Pathway figure: Clostridium perfringens alpha toxin (CPA) drives the mobilization of immature neutrophils and triggers pathological NETosis, resulting in multi-organ injury
Paper: Clostridium perfringens alpha toxin drives pathological NETosis via immature neutrophil mobilization and functional reprogramming. Pinnan Zhao, et al. Acta Pharm Sin B. 2026 Feb;16(2). PMC12891852, S1
Automatic matches of the figure's words to Homo sapiens gene names (unchecked): CPA1, DECR1, CYBA, CYBB, DUOX1, DUOX2, NCF1, NCF2, NCF4, NOX1, NOX3, NOX4, NOX5, RAC1, IL18, IL2, IL5, HMGB1, TNF, IL6, TLR4, PADI4, MPO, CIT, DHDDS, SPINK5

Caption: Clostridium perfringens alpha toxin (CPA) drives the mobilization of immature neutrophils and triggers pathological NETosis, resulting in multi-organ injury. Targeting this pathway significantly mitigates tissue damage and improves survival
